# Dynamin-1 (gene DNM1, UniProt Q05193, HMDBP08363, locus 9q34)

Organism: Homo sapiens
EC: 3.6.5.5
Location: Cytoplasm; Cytoplasm; cytoskeleton
General function: Involved in GTP binding
Specific function: Microtubule-associated force-producing protein involved in producing microtubule bundles and able to bind and hydrolyze GTP. Most probably involved in vesicular trafficking processes. Involved in receptor-mediated endocytosis.
Domains: PH (PF00169), Dynamin_N (PF00350), Dynamin_M (PF01031), GED (PF02212)

## Pathways
Bacterial invasion of epithelial cells (map05100); Endocrine and other factor-regulated calcium reabsorption (map04961); Endocytosis (map04144); Fc gamma R-mediated phagocytosis (map04666); Synaptic vesicle cycle (map04721)

## Associated metabolites
Guanosine triphosphate; Guanosine diphosphate; Phosphate; Water

## Gene Ontology
Biological process: receptor-mediated endocytosis; endosome organization
Cellular component: membrane coat; microtubule
Function: nucleoside-triphosphatase activity; nucleotide binding; catalytic activity; hydrolase activity; binding; hydrolase activity, acting on acid anhydrides; hydrolase activity, acting on acid anhydrides, in phosphorus-containing anhydrides; gtpase activity; pyrophosphatase activity; gtp binding; purine nucleotide binding; guanyl ribonucleotide binding; guanyl nucleotide binding
Molecular function: GTP binding; GTPase activity; phospholipid binding

## References
PMID 15489334, PMID 15592455, PMID 18088087, PMID 15164053, PMID 8101525, PMID 7850421, PMID 7954789, PMID 7634088